Cell Envelope Biosynthesis in an organism that the file does not name
Subsystem of OptFlux repository model iAI549, a genome-scale metabolic model of an organism that the file does not name. It holds 9 reactions and 14 genes.

1. glucosamine 1 phosphate N acetyltransferase, EC 2.3.1.157
   Acetyl CoA + D Glucosamine 1 phosphate => N Acetyl D glucosamine 1 phosphate + CoA + H  (cytosol)
   Genes: 121 or 122

2. UDP N acetylglucosamine diphosphorylase, EC 2.7.7.23
   N Acetyl D glucosamine 1 phosphate + H + UTP => Diphosphate + UDP N acetyl D glucosamine  (cytosol)
   Genes: 121 or 122

3. UDP N acetylglucosamine 1 carboxyvinyltransferase, EC 2.5.1.7
   Phosphoenolpyruvate + UDP N acetyl D glucosamine => Phosphate + UDP N acetyl 3 O 1 carboxyvinyl D glucosamine  (cytosol)
   Genes: 312

4. UDP N acetylenolpyruvoylglucosamine reductase, EC 1.1.1.158
   H + Nicotinamide adenine dinucleotide phosphate reduced + UDP N acetyl 3 O 1 carboxyvinyl D glucosamine => NADP+ + UDP N acetylmuramate  (cytosol)
   Genes: 154

5. glutamine fructose 6 phosphate transaminase, EC 2.6.1.16
   D Fructose 6 phosphate + L Glutamine => D Glucosamine 6 phosphate + L Glutamate  (cytosol)
   Genes: 123

6. phosphoglucosamine mutase, EC 5.4.2.10
   D Glucosamine 1 phosphate <=> D Glucosamine 6 phosphate  (cytosol)
   Genes: 120 or 114

7. glucose 1 phosphate adenylyltransferase, EC 2.7.7.27
   ATP + D Glucose 1 phosphate + H => ADPglucose + Diphosphate  (cytosol)
   Genes: 215 or 89 or 322 or 481

8. glycogen synthase ADPGlc, EC 2.4.1.21
   ADPglucose => ADP + glycogen + H  (cytosol)
   Genes: 280 or 284

9. Lipid A disaccaride synthase, EC 2.4.1.182
   2 3 Bis 3 hydroxytetradecanoyl beta D glucosaminyl 1 phosphate + UDP 2 3 bis 3 hydroxytetradecanoyl glucosamine => H + Lipid A Disaccharide + UDP  (cytosol)
   Genes: 176

Genes: 121, 122, 123, 280, 284, 215, 89, 322, 481, 176, 120, 114, 312, 154